Phenylalanine metabolism in Homo sapiens
Subsystem of Recon 2, a genome-scale metabolic model of Homo sapiens, version 2.04. It holds 10 reactions and 14 genes.

1. phenylalanine transaminase, EC 2.6.1.58
   2-Oxoglutarate + L-phenylalanine ⇌ L-glutamate(1-) + keto-phenylpyruvate  (cytosol)
   Genes: GOT1

2. Phenylpyruvate:oxygen oxidoreductase (hydroxylating,decarboxylating), EC 1.13.11.27
   O2 + keto-phenylpyruvate → CO2 + 2-Hydroxyphenylacetate  (cytosol)
   Genes: HPD

3. phenylalanine transaminase (m), EC 2.6.1.58
   2-Oxoglutarate + L-phenylalanine ⇌ L-glutamate(1-) + keto-phenylpyruvate  (mitochondrion)
   Genes: (TAT) or (GOT2)

4. L-Phenylalanine,tetrahydrobiopterin:oxygen oxidoreductase (4-hydroxylating), EC 1.14.16.1
   O2 + 5,6,7,8-tetrahydrobiopterin + L-phenylalanine → L-tyrosine + 4a-hydroxytetrahydrobiopterin  (cytosol)
   Genes: PAH
   Evidence: PMID 10727395, 9450897
   Note: SAB  unlumped form of PHETHPTOX according to PMID 10727395

5. L-Phenylalanine carboxy-lyase, EC 4.1.1.28
   H+ + L-phenylalanine → CO2 + 2-phenylethanaminium  (cytosol)
   Genes: DDC

6. Phenethylamine oxidase, EC 1.4.3.6
   H2O + O2 + 2-phenylethanaminium → Hydrogen peroxide + Ammonium + phenylacetaldehyde  (cytosol)
   Genes: (AOC2) or (MAOA) or (AOC1) or (MAOB) or (AOC2)
   Evidence: PMID 10389141, 15035803, 8920635, 9653080
   Note: JLR- Kegg reaction R02613

7. Phenylacetaldehyde:NAD+ oxidoreductase Phenylalanine metabolism / Styrene degradation EC:1.2.1.5 EC:1.2.1.39
   H2O + NAD+ + phenylacetaldehyde → 2 H+ + NADH + phenylacetate  (cytosol)
   Genes: ALDH3B1 or ALDH3A1 or ALDH3B2 or ALDH1A3
   Evidence: PMID 15230339

8. phenylacetate-CoA ligase, EC 6.2.1.30
   ATP + CoA + phenylacetate → AMP + Diphosphate + phenylacetyl-CoA(4-)  (cytosol)

9. Phenylacetyl-CoA:L-glutamine alpha-N-phenylacetyltransferase, EC 2.3.1.14
   L-glutamine + phenylacetyl-CoA(4-) → CoA + (2S)-4-carbamoyl-2-(2-phenylacetamido)butanoate  (cytosol)

10. Aldehyde:NADP+ oxidoreductase Phenylalanine metabolism EC:1.2.1.5
   H2O + NADP+ + phenylacetaldehyde ⇌ 2 H+ + NADPH + phenylacetate  (cytosol)
   Genes: ALDH3B1 or ALDH3A1 or ALDH3B2 or ALDH1A3
   Evidence: PMID 17379813, 18621017

Genes: AOC2, MAOA, AOC1, MAOB, GOT1, TAT, GOT2, PAH, DDC, HPD, ALDH3B1, ALDH3A1, ALDH3B2, ALDH1A3